Ethynodiol Diacetate
Homo sapiens, Comparative Toxicogenomics Database, MeSH D005040

Ethynodiol Diacetate affects the localization of protein:
- AR (PMID 28478275)

Interactions in context:
- Ethynodiol Diacetate binds to and results in increased activity of AR protein (PMID 28478275)
